Organism: Alkalilimnicola ehrlichii (strain ATCC BAA-1101 / DSM 17681 / MLHE-1)

Sub-pathway: 5-aminolevulinate from L-glutamyl-tRNA(Glu)
Step 1 of 2: Glutamyl-tRNA reductase, gene hemA (Mlg_0279), UniProt Q0AC03, EC 1.2.1.70
  (S)-4-amino-5-oxopentanoate + tRNA(Glu) + NADP(+) = L-glutamyl-tRNA(Glu) + NADPH + H(+) [RHEA:12344]
  Evidence for the pathway: by sequence model
Step 2 of 2: Glutamate-1-semialdehyde 2,1-aminomutase, gene hemL (Mlg_0806), UniProt Q0AAH7, EC 5.4.3.8
  (S)-4-amino-5-oxopentanoate = 5-aminolevulinate [RHEA:14265]
  Cofactors: pyridoxal 5'-phosphate
  Location: Cytoplasm
  Evidence for the pathway: by sequence model

Sub-pathway: coproporphyrinogen-III from 5-aminolevulinate
Step 2 of 4: Porphobilinogen deaminase, gene hemC (Mlg_2670), UniProt Q0A577, EC 2.5.1.61
  4 porphobilinogen + H2O = hydroxymethylbilane + 4 NH4(+) [RHEA:13185]
  Cofactors: dipyrromethane
  Evidence for the pathway: by sequence model
Step 4 of 4: Uroporphyrinogen decarboxylase, gene hemE (Mlg_2765), UniProt Q0A4Y2, EC 4.1.1.37
  uroporphyrinogen III + 4 H(+) = coproporphyrinogen III + 4 CO2 [RHEA:19865]
  Location: Cytoplasm
  Function: Catalyzes the decarboxylation of four acetate groups of uroporphyrinogen-III to yield coproporphyrinogen-III.
  Evidence for the pathway: by sequence model

Pathway: protoporphyrin-IX biosynthesis (porphyrin-containing compound metabolism) in Alkalilimnicola ehrlichii (strain ATCC BAA-1101 / DSM 17681 / MLHE-1).
